A KEGG ortholog group

[Pathways]
- MAPK signaling pathway - yeast (map04011)
- Cell cycle - yeast (map04111)

[Functional classification]
- KEGG Orthology (KO) > Brite Hierarchies > Protein families: metabolism > Protein phosphatases and associated proteins
- KEGG Orthology (KO) > Brite Hierarchies > Protein families: genetic information processing > DNA repair and recombination proteins
- Enzymes > 3. Hydrolases > 3.1  Acting on ester bonds > 3.1.3  Phosphoric-monoester hydrolases > 3.1.3.48  protein-tyrosine-phosphatase
- Protein phosphatases and associated proteins > Protein tyrosine phosphatases (PTPs) > Class III PTPs > CDC25s
- DNA repair and recombination proteins > Eukaryotic type > Check point factors > Other check point factors

Name of this ortholog: M-phase inducer tyrosine phosphatase
KEGG ortholog K02555
Symbol: MIH1
EC: 3.1.3.48

[Genes in model organisms]
- Saccharomyces cerevisiae (budding yeast): MIH1
- Schizosaccharomyces pombe (fission yeast): cdc25

[Cross-references]
- COG: COG5105
- GO: 0004725

[References]
- Yano K et al. Mih1/Cdc25 is negatively regulated by Pkc1 in Saccharomyces cerevisiae. Genes Cells 18:425-41 (2013) doi:10.1111/gtc.12047
- Russell P et al. Conservation of mitotic controls in fission and budding yeasts. Cell 57:295-303 (1989) PMID:2649252
